Candidate Homo sapiens genes, from OCR of the figure and alias matching: MAX, ADRA1D, ATP2A2, VAPA, CFTR, ESR2, PRDM10, HNRNPM, PCNA, ARRB1, MBNL1, CUL3, EGF, EP300, DNMBP, TUBA1A, TUBA1B, TUBA1C, TUBA3C, TUBA3D, TUBA3E, TUBA4A, TUBA8, TUBAL3, MAP2K3, TCF12, SMC3, TUBB, TUBB2A, TUBB1, TUBB2B, TUBB3, TUBB4A, TUBB4B, TUBB6, KRT10, EBF1, SYK, CBL, APP, HNRNPL, CTCF, MYC, AKT1, AKT2, AKT3, YWHAE, YWHAZ, REXO1L1P, ESR1, XPOT, SPRING1, TRIM9, SEPTIN7, SEPTIN10, SEPTIN2, SEPTIN6, SEPTIN12, EGFR, SEPTIN4

Caption: Network propagation and Reactome pathway analyses. (A,B) Network propagation from query sets consisting of the 9 eribulin UFGs (A) and the 13 vinorelbine UFGs (B) yielded the 100-gene networks shown, which included 7 of the 9 eribulin UFGs and all 13 of the vinorelbine UFGs; 2 eribulin UFGs, C5ORF38 and GPR157, were not themselves captured in the network propagation. Purple-highlighted network nodes represent original UFG query input genes. (C–J) Reactome pathways derived from the 100-gene query sets obtained from network propagation. Full Reactome maps are shown for eribulin (C) and vinorelbine (D), with blow ups of the Signal Transduction (E,F), Immune System (G,H) and Cell Cycle (I,J) islands shown for eribulin (E,G,I) and vinorelbine (F,H,J).
Paper: Systematic Analysis of Genetic and Pathway Determinants of Eribulin Sensitivity across 100 Human Cancer Cell Lines from the Cancer Cell Line Encyclopedia (CCLE). Pallavi Sachdev, et al. Cancers (Basel). 2022 Sep;14(18):4532. PMC9496846, F4a
Pathway figure: Systematic Analysis of Genetic and Pathway Determinants of Eribulin Sensitivity across 100 Human Cancer Cell Lines from the Cancer Cell Line Encyclopedia (CCLE)
